Organism: Pseudomonas aeruginosa PAO1
Location: Cytoplasmic
General function: antibiotic biosynthetic process, phenazine biosynthetic process

Protein: probable phenazine biosynthesis protein (phzB2, PA1900)